# (Z)-But-1-ene-1,2,4-tricarboxylate
KEGG compound C04002
Also called: Homo-cis-aconitate; cis-Homoaconitate; (Z)-1,2,4-But-1-enetricarboxylic acid; (1Z)-But-1-ene-1,2,4-tricarboxylic acid

[Properties]
  Formula: C7H8O6
  Exact mass: 188.0321
  Mol weight: 188.13

[Reactions]
  (R)-2-Hydroxybutane-1,2,4-tricarboxylate <=> (Z)-But-1-ene-1,2,4-tricarboxylate + H2O (R03444, EC 4.2.1.114, 4.2.1.-)
  Homoisocitrate <=> (Z)-But-1-ene-1,2,4-tricarboxylate + H2O (R04371, EC 4.2.1.114, 4.2.1.36)

[Pathways]
  Lysine biosynthesis (map00300)
  Metabolic pathways (map01100)
  Biosynthesis of secondary metabolites (map01110)
  Microbial metabolism in diverse environments (map01120)
  2-Oxocarboxylic acid metabolism (map01210)
  Biosynthesis of amino acids (map01230)

[Modules]
  Lysine biosynthesis, AAA pathway, 2-oxoglutarate => 2-aminoadipate => lysine (M00030)
  Lysine biosynthesis, 2-oxoglutarate => 2-oxoadipate (M00433)
  2-Oxocarboxylic acid chain extension, 2-oxoglutarate => 2-oxoadipate => 2-oxopimelate => 2-oxosuberate (M00608)

[Classification]
  Lipids > FA  Fatty acyls > FA01 Fatty Acids and Conjugates > FA0117 Dicarboxylic acids

[Cross-references]
  PubChem: 6715
  LIPIDMAPS: LMFA01030999
  NIKKAJI: J181.759K
